Organism: Prochlorococcus marinus (strain MIT 9313)

Sub-pathway: 5-phospho-alpha-D-ribose 1-diphosphate from D-ribose 5-phosphate (route I)
Step 1 of 1: Ribose-phosphate pyrophosphokinase, gene prs (PMT_1074), UniProt Q7V6S2, EC 2.7.6.1
  D-ribose 5-phosphate + ATP = 5-phospho-alpha-D-ribose 1-diphosphate + AMP + H(+) [RHEA:15609]
  Cofactors: Mg(2+)
  Location: Cytoplasm
  Evidence for the pathway: by sequence model

Pathway: 5-phospho-alpha-D-ribose 1-diphosphate biosynthesis (metabolic intermediate biosynthesis) in Prochlorococcus marinus (strain MIT 9313).
